Relations of Homo sapiens KRT8P36 in Comparative Toxicogenomics Database, through Pathway Commons

KRT8P36 is affected by benzo[a]pyrene [PMID 32234424]; perfluorooctane-1-sulfonic acid [PMID 27153767].